2,4-Dichlorophenoxyacetic Acid (part 2 of 2)
Rattus norvegicus, Comparative Toxicogenomics Database, MeSH D015084

- Ethanol promotes the reaction [[[2,4-dichlorophenoxyacetic acid isooctyl ester results in increased abundance of 2,4-Dichlorophenoxyacetic Acid] which affects glutathione metabolic process] which results in decreased abundance of Glutathione], in Blood (PMID 36085217)
- Ethanol promotes the reaction [[[2,4-dichlorophenoxyacetic acid isooctyl ester results in increased abundance of 2,4-Dichlorophenoxyacetic Acid] which affects glutathione metabolic process] which results in decreased abundance of Glutathione], in Liver (PMID 36085217)
- Ethanol promotes the reaction [[[2,4-dichlorophenoxyacetic acid isooctyl ester results in increased abundance of 2,4-Dichlorophenoxyacetic Acid] which affects glutathione metabolic process] which results in decreased abundance of Glutathione], in Kidney (PMID 36085217)
- Ethanol promotes the reaction [[[2,4-dichlorophenoxyacetic acid isooctyl ester results in increased abundance of 2,4-Dichlorophenoxyacetic Acid] which affects glutathione metabolic process] which results in decreased abundance of Glutathione], in Heart (PMID 36085217)
- Ethanol promotes the reaction [[[2,4-dichlorophenoxyacetic acid isooctyl ester results in increased abundance of 2,4-Dichlorophenoxyacetic Acid] which affects glutathione metabolic process] which results in decreased abundance of Glutathione], in Lung (PMID 36085217)
- Ethanol promotes the reaction [[[2,4-dichlorophenoxyacetic acid isooctyl ester results in increased abundance of 2,4-Dichlorophenoxyacetic Acid] which affects glutathione metabolic process] which results in decreased abundance of Glutathione], in Testis (PMID 36085217)
- [2,4-dichlorophenoxyacetic acid isooctyl ester results in increased abundance of 2,4-Dichlorophenoxyacetic Acid] promotes the reaction [[Ethanol results in increased lipid oxidation] which results in increased abundance of Malondialdehyde], in Blood (PMID 36085217)
- [2,4-dichlorophenoxyacetic acid isooctyl ester results in increased abundance of 2,4-Dichlorophenoxyacetic Acid] promotes the reaction [[Ethanol results in increased lipid oxidation] which results in increased abundance of Malondialdehyde], in Liver (PMID 36085217)
- [2,4-dichlorophenoxyacetic acid isooctyl ester results in increased abundance of 2,4-Dichlorophenoxyacetic Acid] promotes the reaction [[Ethanol results in increased lipid oxidation] which results in increased abundance of Malondialdehyde], in Brain (PMID 36085217)
- [2,4-dichlorophenoxyacetic acid isooctyl ester results in increased abundance of 2,4-Dichlorophenoxyacetic Acid] promotes the reaction [[Ethanol results in increased lipid oxidation] which results in increased abundance of Malondialdehyde], in Testis (PMID 36085217)
- [2,4-dichlorophenoxyacetic acid isooctyl ester results in increased abundance of 2,4-Dichlorophenoxyacetic Acid] which results in increased lipid oxidation, in Blood (PMID 36085217)
- [2,4-dichlorophenoxyacetic acid isooctyl ester results in increased abundance of 2,4-Dichlorophenoxyacetic Acid] which results in increased lipid oxidation, in Liver (PMID 36085217)
- [2,4-dichlorophenoxyacetic acid isooctyl ester results in increased abundance of 2,4-Dichlorophenoxyacetic Acid] which results in increased lipid oxidation, in Kidney (PMID 36085217)
- [2,4-dichlorophenoxyacetic acid isooctyl ester results in increased abundance of 2,4-Dichlorophenoxyacetic Acid] which results in increased lipid oxidation, in Heart (PMID 36085217)
- [2,4-dichlorophenoxyacetic acid isooctyl ester results in increased abundance of 2,4-Dichlorophenoxyacetic Acid] which results in increased lipid oxidation, in Brain (PMID 36085217)
- [2,4-dichlorophenoxyacetic acid isooctyl ester results in increased abundance of 2,4-Dichlorophenoxyacetic Acid] which results in increased lipid oxidation, in Lung (PMID 36085217)
- [2,4-dichlorophenoxyacetic acid isooctyl ester results in increased abundance of 2,4-Dichlorophenoxyacetic Acid] which results in increased lipid oxidation, in Testis (PMID 36085217)
- [[2,4-dichlorophenoxyacetic acid isooctyl ester results in increased abundance of 2,4-Dichlorophenoxyacetic Acid] which results in increased lipid oxidation] which results in increased abundance of Malondialdehyde, in Blood (PMID 36085217)
- [[2,4-dichlorophenoxyacetic acid isooctyl ester results in increased abundance of 2,4-Dichlorophenoxyacetic Acid] which results in increased lipid oxidation] which results in increased abundance of Malondialdehyde, in Liver (PMID 36085217)
- [[2,4-dichlorophenoxyacetic acid isooctyl ester results in increased abundance of 2,4-Dichlorophenoxyacetic Acid] which results in increased lipid oxidation] which results in increased abundance of Malondialdehyde, in Kidney (PMID 36085217)
- [[2,4-dichlorophenoxyacetic acid isooctyl ester results in increased abundance of 2,4-Dichlorophenoxyacetic Acid] which results in increased lipid oxidation] which results in increased abundance of Malondialdehyde, in Heart (PMID 36085217)
- [[2,4-dichlorophenoxyacetic acid isooctyl ester results in increased abundance of 2,4-Dichlorophenoxyacetic Acid] which results in increased lipid oxidation] which results in increased abundance of Malondialdehyde, in Brain (PMID 36085217)
- [[2,4-dichlorophenoxyacetic acid isooctyl ester results in increased abundance of 2,4-Dichlorophenoxyacetic Acid] which results in increased lipid oxidation] which results in increased abundance of Malondialdehyde, in Lung (PMID 36085217)
- [[2,4-dichlorophenoxyacetic acid isooctyl ester results in increased abundance of 2,4-Dichlorophenoxyacetic Acid] which results in increased lipid oxidation] which results in increased abundance of Malondialdehyde, in Testis (PMID 36085217)
- 2,4-Dichlorophenoxyacetic Acid results in increased lipid oxidation, in Sciatic Nerve, Satellite Cells, Perineuronal (PMID 28699141)
- 2,4-Dichlorophenoxyacetic Acid results in increased lipid oxidation, in Sciatic Nerve, Schwann Cells (PMID 28699141)
- 2,4-Dichlorophenoxyacetic Acid results in increased lipid oxidation, in Serum (PMID 34464015, 36214342)
- [2,4-Dichlorophenoxyacetic Acid results in increased lipid oxidation] which results in increased abundance of Malondialdehyde, in Sciatic Nerve, Satellite Cells, Perineuronal (PMID 28699141)
- [2,4-Dichlorophenoxyacetic Acid results in increased lipid oxidation] which results in increased abundance of Malondialdehyde, in Sciatic Nerve, Schwann Cells (PMID 28699141)
- [2,4-Dichlorophenoxyacetic Acid results in increased lipid oxidation] which results in increased abundance of Malondialdehyde, in Serum (PMID 34464015, 36214342)
- Ethanol promotes the reaction [[[2,4-dichlorophenoxyacetic acid isooctyl ester results in increased abundance of 2,4-Dichlorophenoxyacetic Acid] which results in increased lipid oxidation] which results in increased abundance of Malondialdehyde], in Blood (PMID 36085217)
- Ethanol promotes the reaction [[[2,4-dichlorophenoxyacetic acid isooctyl ester results in increased abundance of 2,4-Dichlorophenoxyacetic Acid] which results in increased lipid oxidation] which results in increased abundance of Malondialdehyde], in Liver (PMID 36085217)
- Ethanol promotes the reaction [[[2,4-dichlorophenoxyacetic acid isooctyl ester results in increased abundance of 2,4-Dichlorophenoxyacetic Acid] which results in increased lipid oxidation] which results in increased abundance of Malondialdehyde], in Kidney (PMID 36085217)
- Ethanol promotes the reaction [[[2,4-dichlorophenoxyacetic acid isooctyl ester results in increased abundance of 2,4-Dichlorophenoxyacetic Acid] which results in increased lipid oxidation] which results in increased abundance of Malondialdehyde], in Heart (PMID 36085217)
- Ethanol promotes the reaction [[[2,4-dichlorophenoxyacetic acid isooctyl ester results in increased abundance of 2,4-Dichlorophenoxyacetic Acid] which results in increased lipid oxidation] which results in increased abundance of Malondialdehyde], in Lung (PMID 36085217)
- Ethanol promotes the reaction [[[2,4-dichlorophenoxyacetic acid isooctyl ester results in increased abundance of 2,4-Dichlorophenoxyacetic Acid] which results in increased lipid oxidation] which results in increased abundance of Malondialdehyde], in Testis (PMID 36085217)
- lycium barbarum polysaccharide inhibits the reaction [2,4-Dichlorophenoxyacetic Acid results in increased lipid oxidation], in Serum (PMID 34464015, 36214342)
- lycium barbarum polysaccharide inhibits the reaction [[2,4-Dichlorophenoxyacetic Acid results in increased lipid oxidation] which results in increased abundance of Malondialdehyde], in Serum (PMID 34464015, 36214342)
- 2,4-Dichlorophenoxyacetic Acid results in increased negative regulation of cell population proliferation, in Sciatic Nerve, Satellite Cells, Perineuronal (PMID 28699141)
- 2,4-Dichlorophenoxyacetic Acid results in increased negative regulation of cell population proliferation, in Sciatic Nerve, Schwann Cells (PMID 28699141)
- 2,4-Dichlorophenoxyacetic Acid results in increased negative regulation of cell population proliferation, in PC12 Cells (PMID 28699141)
- 2,4-Dichlorophenoxyacetic Acid results in increased negative regulation of G1/S transition of mitotic cell cycle, in Sciatic Nerve, Satellite Cells, Perineuronal (PMID 28699141)
- 2,4-Dichlorophenoxyacetic Acid results in increased negative regulation of G1/S transition of mitotic cell cycle, in Sciatic Nerve, Schwann Cells (PMID 28699141)
- 2,4-Dichlorophenoxyacetic Acid results in increased negative regulation of glutathione peroxidase activity, in Serum (PMID 34464015, 36214342)
- lycium barbarum polysaccharide inhibits the reaction [2,4-Dichlorophenoxyacetic Acid results in increased negative regulation of glutathione peroxidase activity], in Serum (PMID 34464015, 36214342)
- 2,4-Dichlorophenoxyacetic Acid results in increased negative regulation of organ growth, in Brain (PMID 34464015)
- lycium barbarum polysaccharide inhibits the reaction [2,4-Dichlorophenoxyacetic Acid results in increased negative regulation of organ growth], in Brain (PMID 34464015)
- 2,4-Dichlorophenoxyacetic Acid results in increased negative regulation of superoxide dismutase activity, in Sciatic Nerve, Satellite Cells, Perineuronal (PMID 28699141)
- 2,4-Dichlorophenoxyacetic Acid results in increased negative regulation of superoxide dismutase activity, in Sciatic Nerve, Schwann Cells (PMID 28699141)
- 2,4-Dichlorophenoxyacetic Acid results in increased negative regulation of superoxide dismutase activity, in Serum (PMID 34464015, 36214342)
- lycium barbarum polysaccharide inhibits the reaction [2,4-Dichlorophenoxyacetic Acid results in increased negative regulation of superoxide dismutase activity], in Serum (PMID 34464015, 36214342)
- 2,4-Dichlorophenoxyacetic Acid results in increased negative regulation of testosterone secretion, in Serum (PMID 36214342)
- 2,4-Dichlorophenoxyacetic Acid results in increased peptidase activator activity involved in apoptotic process, in Sciatic Nerve, Satellite Cells, Perineuronal (PMID 28699141)
- 2,4-Dichlorophenoxyacetic Acid results in increased peptidase activator activity involved in apoptotic process, in Sciatic Nerve, Schwann Cells (PMID 28699141)
- 2,4-Dichlorophenoxyacetic Acid results in increased positive regulation of apoptotic process, in Sciatic Nerve, Schwann Cells (PMID 28699141)
- 2,4-Dichlorophenoxyacetic Acid results in increased positive regulation of apoptotic process, in Testis (PMID 36214342)
- 2,4-Dichlorophenoxyacetic Acid results in increased positive regulation of apoptotic process, in Epididymis (PMID 36214342)
- lycium barbarum polysaccharide inhibits the reaction [2,4-Dichlorophenoxyacetic Acid results in increased positive regulation of apoptotic process], in Testis (PMID 36214342)
- lycium barbarum polysaccharide inhibits the reaction [2,4-Dichlorophenoxyacetic Acid results in increased positive regulation of apoptotic process], in Epididymis (PMID 36214342)
- 2,4-Dichlorophenoxyacetic Acid results in increased positive regulation of glutathione peroxidase activity, in Sciatic Nerve, Satellite Cells, Perineuronal (PMID 28699141)
- 2,4-Dichlorophenoxyacetic Acid results in increased positive regulation of glutathione peroxidase activity, in Sciatic Nerve, Schwann Cells (PMID 28699141)
- 2,4-Dichlorophenoxyacetic Acid results in increased positive regulation of microglial cell activation, in CA3 Region, Hippocampal (PMID 34464015)
- lycium barbarum polysaccharide inhibits the reaction [2,4-Dichlorophenoxyacetic Acid results in increased positive regulation of microglial cell activation], in CA3 Region, Hippocampal (PMID 34464015)
- 2,4-Dichlorophenoxyacetic Acid results in increased positive regulation of neuron death, in CA3 Region, Hippocampal, Pyramidal Cells (PMID 34464015)
- lycium barbarum polysaccharide inhibits the reaction [2,4-Dichlorophenoxyacetic Acid results in increased positive regulation of neuron death], in CA3 Region, Hippocampal, Pyramidal Cells (PMID 34464015)
- 2,4-Dichlorophenoxyacetic Acid results in decreased prostate gland development, in Prostate (PMID 26759115)
- 2,4-Dichlorophenoxyacetic Acid results in decreased protein lipidation involved in autophagosome assembly, in CA3 Region, Hippocampal (PMID 34464015)
- lycium barbarum polysaccharide inhibits the reaction [2,4-Dichlorophenoxyacetic Acid results in decreased protein lipidation involved in autophagosome assembly], in CA3 Region, Hippocampal (PMID 34464015)
- 2,4-Dichlorophenoxyacetic Acid results in increased reactive oxygen species metabolic process, in Insulin-Secreting Cells, Cell Line, Tumor, Intracellular Space (PMID 39921193)
- [2,4-Dichlorophenoxyacetic Acid results in increased reactive oxygen species metabolic process] which results in increased abundance of Reactive Oxygen Species, in Insulin-Secreting Cells, Cell Line, Tumor, Intracellular Space (PMID 39921193)
- Acetylcysteine inhibits the reaction [[2,4-Dichlorophenoxyacetic Acid results in increased reactive oxygen species metabolic process] which results in increased abundance of Reactive Oxygen Species], in Insulin-Secreting Cells, Cell Line, Tumor, Intracellular Space (PMID 39921193)
- 2,4-Dichlorophenoxyacetic Acid affects regulation of mitochondrial membrane potential, in Insulin-Secreting Cells, Cell Line, Tumor, Mitochondria (PMID 39921193)
- Acetylcysteine inhibits the reaction [2,4-Dichlorophenoxyacetic Acid affects regulation of mitochondrial membrane potential], in Insulin-Secreting Cells, Cell Line, Tumor, Mitochondria (PMID 39921193)
- dorsomorphin inhibits the reaction [2,4-Dichlorophenoxyacetic Acid affects regulation of mitochondrial membrane potential], in Insulin-Secreting Cells, Cell Line, Tumor, Mitochondria (PMID 39921193)
- PRKAA1 protein affects the reaction [2,4-Dichlorophenoxyacetic Acid affects regulation of mitochondrial membrane potential], in Insulin-Secreting Cells, Cell Line, Tumor, Mitochondria (PMID 39921193)
- 2,4-Dichlorophenoxyacetic Acid results in increased release of cytochrome c from mitochondria, in Insulin-Secreting Cells, Cell Line, Tumor, Mitochondria (PMID 39921193)
- [lycium barbarum polysaccharide results in decreased response to herbicide] which results in decreased susceptibility to 2,4-Dichlorophenoxyacetic Acid, in Testis (PMID 36214342)
- 2,4-Dichlorophenoxyacetic Acid results in decreased spermatogenesis, in Testis (PMID 36214342)
- [2,4-dichlorophenoxyacetic acid isooctyl ester results in increased abundance of 2,4-Dichlorophenoxyacetic Acid] promotes the reaction [Ethanol results in decreased superoxide dismutase activity], in Erythrocytes (PMID 36085217)
- [2,4-dichlorophenoxyacetic acid isooctyl ester results in increased abundance of 2,4-Dichlorophenoxyacetic Acid] promotes the reaction [Ethanol results in decreased superoxide dismutase activity], in Liver (PMID 36085217)
- [2,4-dichlorophenoxyacetic acid isooctyl ester results in increased abundance of 2,4-Dichlorophenoxyacetic Acid] promotes the reaction [Ethanol results in decreased superoxide dismutase activity], in Kidney (PMID 36085217)
- [2,4-dichlorophenoxyacetic acid isooctyl ester results in increased abundance of 2,4-Dichlorophenoxyacetic Acid] promotes the reaction [Ethanol results in decreased superoxide dismutase activity], in Heart (PMID 36085217)
- [2,4-dichlorophenoxyacetic acid isooctyl ester results in increased abundance of 2,4-Dichlorophenoxyacetic Acid] promotes the reaction [Ethanol results in decreased superoxide dismutase activity], in Brain (PMID 36085217)
- [2,4-dichlorophenoxyacetic acid isooctyl ester results in increased abundance of 2,4-Dichlorophenoxyacetic Acid] promotes the reaction [Ethanol results in decreased superoxide dismutase activity], in Lung (PMID 36085217)
- [2,4-dichlorophenoxyacetic acid isooctyl ester results in increased abundance of 2,4-Dichlorophenoxyacetic Acid] promotes the reaction [Ethanol results in decreased superoxide dismutase activity], in Testis (PMID 36085217)
- [2,4-dichlorophenoxyacetic acid isooctyl ester results in increased abundance of 2,4-Dichlorophenoxyacetic Acid] which results in decreased superoxide dismutase activity, in Erythrocytes (PMID 36085217)
- [2,4-dichlorophenoxyacetic acid isooctyl ester results in increased abundance of 2,4-Dichlorophenoxyacetic Acid] which results in decreased superoxide dismutase activity, in Liver (PMID 36085217)
- [2,4-dichlorophenoxyacetic acid isooctyl ester results in increased abundance of 2,4-Dichlorophenoxyacetic Acid] which results in decreased superoxide dismutase activity, in Kidney (PMID 36085217)
- [2,4-dichlorophenoxyacetic acid isooctyl ester results in increased abundance of 2,4-Dichlorophenoxyacetic Acid] which results in decreased superoxide dismutase activity, in Heart (PMID 36085217)
- [2,4-dichlorophenoxyacetic acid isooctyl ester results in increased abundance of 2,4-Dichlorophenoxyacetic Acid] which results in decreased superoxide dismutase activity, in Brain (PMID 36085217)
- [2,4-dichlorophenoxyacetic acid isooctyl ester results in increased abundance of 2,4-Dichlorophenoxyacetic Acid] which results in decreased superoxide dismutase activity, in Lung (PMID 36085217)
- [2,4-dichlorophenoxyacetic acid isooctyl ester results in increased abundance of 2,4-Dichlorophenoxyacetic Acid] which results in decreased superoxide dismutase activity, in Testis (PMID 36085217)
- Ethanol promotes the reaction [[2,4-dichlorophenoxyacetic acid isooctyl ester results in increased abundance of 2,4-Dichlorophenoxyacetic Acid] which results in decreased superoxide dismutase activity], in Erythrocytes (PMID 36085217)
- Ethanol promotes the reaction [[2,4-dichlorophenoxyacetic acid isooctyl ester results in increased abundance of 2,4-Dichlorophenoxyacetic Acid] which results in decreased superoxide dismutase activity], in Liver (PMID 36085217)
- Ethanol promotes the reaction [[2,4-dichlorophenoxyacetic acid isooctyl ester results in increased abundance of 2,4-Dichlorophenoxyacetic Acid] which results in decreased superoxide dismutase activity], in Kidney (PMID 36085217)
- Ethanol promotes the reaction [[2,4-dichlorophenoxyacetic acid isooctyl ester results in increased abundance of 2,4-Dichlorophenoxyacetic Acid] which results in decreased superoxide dismutase activity], in Heart (PMID 36085217)
- Ethanol promotes the reaction [[2,4-dichlorophenoxyacetic acid isooctyl ester results in increased abundance of 2,4-Dichlorophenoxyacetic Acid] which results in decreased superoxide dismutase activity], in Brain (PMID 36085217)
- Ethanol promotes the reaction [[2,4-dichlorophenoxyacetic acid isooctyl ester results in increased abundance of 2,4-Dichlorophenoxyacetic Acid] which results in decreased superoxide dismutase activity], in Testis (PMID 36085217)
